poly[(R)-3-hydroxyalkanoate] polymerase subunit PhaE
KEGG ortholog K22881
Symbol: phaE

Reactions catalysed
  n (R)-3-Hydroxybutanoyl-CoA <=> Poly-beta-hydroxybutyrate + n CoA (R04254)

Pathways
  Butanoate metabolism (map00650)
  Metabolic pathways (map01100)

Genes in model organisms
  Synechocystis sp. PCC 6803: slr1829

References
  Hein S et al. Synechocystis sp. PCC6803 possesses a two-component polyhydroxyalkanoic acid synthase similar to that of anoxygenic purple sulfur bacteria. Arch Microbiol 170:162-70 (1998) PMID:9683655
  Han J et al. Molecular characterization of the phaECHm genes, required for biosynthesis of poly(3-hydroxybutyrate) in the extremely halophilic archaeon Haloarcula marismortui. Appl Environ Microbiol 73:6058-65 (2007) PMID:17675423
